Organism: Homo sapiens

Regulation collected from pathway and interaction resources:
AR (Androgen receptor) regulates transcription of [this gene product] [HTRIdb; PMID 20610535]

Intercellular roles and location: cell surface, plasma membrane, receptor, transmembrane

Target: MFSD2B
Identifier: A6NFX1
Protein name: Sphingosine-1-phosphate transporter MFSD2B